2-Phosphoglycerate (cpd29964) in ModelSEED biochemistry

Formed in:
- 3-Phosphoglycerate <=> 2-Phosphoglycerate (rxn33847, EC 5.4.2.1)
Consumed in:
- 2-Phosphoglycerate <=> Phosphoenolpyruvate (rxn33849, EC 4.2.1.11)